# C6orf15
Organism: Homo sapiens
Protein name: Uncharacterized protein C6orf15

Receptors in cell-cell communication lists:
DDR1 (Epithelial discoidin domain-containing receptor 1): listed by LRdb, NicheNet v2, OmniPath ligrecextra, Ramilowski 2015, iTALK; putative